Pathway figure: Host cell death pathways targeted by L
Paper: Striking a Balance: Modulation of Host Cell Death Pathways by Legionella Pneumophila. Zhao-Qing Luo. Front Microbiol. 2011;2:36. PMC3109273, F1
Candidate Homo sapiens genes, from OCR of the figure and alias matching: SDHA, BNIP3, BAX, XIAP

Caption: Host cell death pathways targeted by L. Pneumophila. Internalized L. pneumophila translocates a large number of effectors into host cytosol via the Dot/Icm type IV secretion system. A yet unidentified set of effectors trigger an imbalance between the pro-death and pro-survival members of the Bcl-2 protein family, leading to the insertion of Bax/Bak into the mitochondrial out membrane, thus the release of cytochrome c and subsequent activation of the caspases 3 and 7. Another set of effectors, including LegK1 and LnaB, activate NF- B, most likely by initiating the kinase cascade that ultimately causes phosphorylation and subsequent degradation of I B, the inhibitor of NF- B, leading to nucleus translocation of NF- B and the induction of anti-apoptotic genes such as Xiap and Pai-2, whose product inhibits cell death by targeting caspases 3 and 7. Activation of the MAP kinase pathway by another set of unknown effectors can lead to similar effects. A third set of proteins such as SidF and SdhA, which inhibit host cell death by targeting pro-apoptotic proteins BNIP3 and Bcl-rambo or by unknown mechanisms. In non-permissive mouse macrophages, flagellin reached the cytosol probably via the Dot/Icm transporter is sensed by the NLR receptor Naip5, which together with Ipaf and the inflammasome activates caspase-1, leading to pyroptotic cell death. CREB, cAMP response element-binding protein; LCV, Legionella containing vacuole; MAPK, mitogen-activated protein kinases; Mito, mitochondrion; N, nucleus; Naip5, NLR family, apoptosis inhibitory protein 5; PAI-2, plasminogen activator inhibitor-2; XIAP, X-linked inhibitor of apoptosis protein.
